# References for The Metal Ion Ionophore, Pyrithione (Pyrithione) Family (TC 2.B.97)

Ben Yosef, T.E., R. Zarivach, and A. Moran. (2023). Characterizing Mammalian Zinc Transporters Using an In Vitro Zinc Transport Assay. J Vis Exp.
Figueroa, E.E. and J.S. Denton. (2021). Zinc pyrithione activates the volume-regulated anion channel through an antioxidant-sensitive mechanism. Am. J. Physiol. Cell Physiol. 320: C1088-C1098.
Salcedo-Sora, J.E., A.T.R. Robison, J. Zaengle-Barone, K.J. Franz, and D.B. Kell. (2021). Membrane Transporters Involved in the Antimicrobial Activities of Pyrithione in. Molecules 26:.